MNXR120464: reaction in the MetaNetX namespace

Reaction: 4-amino-2-(methanethioyl)-5-oxo-3-sulfanylpyrrolidine-2-carboxyl-[HlmE non-ribosomal peptide synthetase] (MNXM164285) + H2O (WATER) = 4-amino-2-(methanethioyl)-5-oxo-3-sulfanylpyrrolidine-2-carboxylate (MNXM164286) + an HlmE non-ribosomal peptide synthetase (MNXM164535) + H(+) (MNXM1)
Mass and charge balanced.
Compounds:
- 4-amino-2-(methanethioyl)-5-oxo-3-sulfanylpyrrolidine-2-carboxyl-[HlmE non-ribosomal peptide synthetase] (MNXM164285; metacycM:4N-2mthio-5oxo-3Spyrrolidine-2-COOH-HlmE), C20H32N5O10PS3*2, charge 0, SMILES [*]N[C@@H](COP(=O)([O-])OCC(C)(C)[C@@H](O)C(=O)NCCC(=O)NCCSC(=O)C1(C=S)NC(=O)C([NH3+])C1S)C([*])=O
- H2O (WATER; mnx:WATER), H2O, charge 0, SMILES [H]O[H]
- 4-amino-2-(methanethioyl)-5-oxo-3-sulfanylpyrrolidine-2-carboxylate (MNXM164286; metacycM:CPD-18203), C6H8N2O3S2, charge 0, SMILES [NH3+]C1C(=O)NC(C=S)(C(=O)[O-])C1S
- an HlmE non-ribosomal peptide synthetase (MNXM164535; metacycM:HlmE), C14H25N3O8PS*2, charge -1, SMILES [*]N[C@@H](COP(=O)([O-])OCC(C)(C)[C@@H](O)C(=O)NCCC(=O)NCCS)C([*])=O
- H(+) (MNXM1; mnx:PROTON), H, charge 1, SMILES [H+]
EC numbers: 3.1.2

The same reaction in each source database:
- MetaCyc RXN-16878: 4-amino-2-(methanethioyl)-5-oxo-3-sulfanylpyrrolidine-2-carboxyl-[HlmE non-ribosomal peptide synthetase] + H2O => 4-amino-2-(methanethioyl)-5-oxo-3-sulfanylpyrrolidine-2-carboxylate + an HlmE non-ribosomal peptide synthetase + H+
